A lipid-related gene of Mus musculus (LIPID MAPS Proteome Database).

GO function: sphingomyelin phosphodiesterase activity (ISO)
GO process: negative regulation of cell proliferation (IEA); negative regulation of DNA replication (IEA); sphingomyelin catabolic process (ISO)
GO component: Golgi apparatus (IEA); microvillus (IEA)
Domains: Alkaline phosphatase-like, alpha/beta/alpha; Alkaline-phosphatase-like, core domain; Ectonucleotide pyrophosphatase/phosphodiesterase family; Type I phosphodiesterase/nucleotide pyrophosphatase/phosphate transferase

Together, these records describe Enpp7, ectonucleotide pyrophosphatase/phosphodiesterase 7 (Mus musculus).